Ligand: CXCR2
Organism: Homo sapiens
Protein name: C-X-C chemokine receptor type 2

Receptors in cell-cell communication lists:
1. CXCL2 (C-X-C motif chemokine 2): listed by HPMR (via LIANA); most lists have ligand and receptor the other way round